abcc9 (ZFIN:ZDB-GENE-050517-23)
Organism: Danio rerio
Type: Gene Ontology causal activity model

Annotated activities:
- abcc9 has ATP-activated inward rectifier potassium channel activity [PMID 31575858]
- abcc9 acts causally upstream of or within regulation of heart contraction [PMID 31575858]